A KEGG ortholog group

[Reactions catalysed]
- D-Mannose 6-phosphate <=> D-Mannose 1-phosphate (R01818)

[Pathways]
- Fructose and mannose metabolism (map00051)
- Amino sugar and nucleotide sugar metabolism (map00520)
- Metabolic pathways (map01100)
- Biosynthesis of secondary metabolites (map01110)
- Biosynthesis of cofactors (map01240)
- Biosynthesis of nucleotide sugars (map01250)

[Modules]
- Ascorbate biosynthesis, plants, fructose-6P => ascorbate (M00114)
- GDP-Man biosynthesis, Fru-6P => GDP-Man (M01000)
- GDP-Man biosynthesis, Man => GDP-Man (M01015)

[Diseases]
- Congenital disorders of glycosylation type I (H00118)

[Functional classification]
- Enzymes > 5. Isomerases > 5.4  Intramolecular transferases > 5.4.2  Phosphotransferases (phosphomutases) > 5.4.2.8  this ortholog

Name of this ortholog: phosphomannomutase
KEGG ortholog K17497
Symbol: PMM
EC: 5.4.2.8

[Genes in model organisms]
- Homo sapiens (human): PMM1, PMM2
- Mus musculus (house mouse): Pmm1, Pmm2
- Drosophila melanogaster (fruit fly): Pmm2
- Caenorhabditis elegans (nematode): F52B11.2
- Saccharomyces cerevisiae (budding yeast): SEC53
- Arabidopsis thaliana (thale cress): PMM
- Rattus norvegicus (rat): Pmm1, Pmm2
- Danio rerio (zebrafish): pmm1, pmm2
- Schizosaccharomyces pombe (fission yeast): pmm1
- Oryza sativa japonica (Japanese rice): OsPMM

[Cross-references]
- GO: 0004615

[References]
- Silvaggi NR et al. The X-ray crystal structures of human alpha-phosphomannomutase 1 reveal the structural basis of congenital disorder of glycosylation type 1a. J Biol Chem 281:14918-26 (2006) doi:10.1074/jbc.M601505200
